One subsystem of OptFlux repository model iCyc792, a genome-scale metabolic model of an organism that the file does not name: 1 reaction and 13 genes.
The model file names no subsystems; reactions are grouped by the subsystem or pathway that their identifiers have in BiGG, VMH, KEGG or MetaCyc, so a group may be only a fragment of its pathway.

reaction | equation | compartment | EC | gene rule | PMID
fatty-acid--CoA ligase (dodecanoate), peroxisomal | H+ + ATP + CoA + ddca → PPi + AMP + Lauroyl-CoA | cytosol | 6.2.1.3 | PCC7424_0439 or PCC7424_0824 or PCC7424_2736 or PCC7424_4985 or PCC7424_5750 or PCC7424_5751 or PCC7424_5752 or PCC7424_5753 or PCC7424_5756 or PCC7424_5757 or PCC7424_5870 or PCC7424_5871 or PCC7424_5872 | -

Subsystem: superpathway of fatty acid biosynthesis II (plant)